Automatic matches of the figure's words to Homo sapiens gene names (unchecked): IGF1R, PIK3R3, IRS2, PIK3CD, AKT1, AKT3, PIK3CG, PIK3CB, PIK3R6, GSK3A, GSK3B, PIK3CA, PIK3R5, PDK1, ADAMTS2, AKT2, PIK3R4

Caption: Model for NP1 level modulation by glucotoxicity in β-cells. A, GSK3 is an intermediate in both insulin/IGF1 and Wnt pathways. On the one hand, GSK3 inactivation by Akt-mediated phosphorylation leads to the activation of glycogen synthase for glucose storage. It induces also anti-apoptotic signaling and the maintenance of β-cell function notably through the action of IPF1/PDX1. On the other hand, GSK3 inactivation by the Wnt pathway induces an accumulation of β-catenin and therefore activates tumorogenesis. In β-cell, NP1 expression might be related to GSK3 activity. B, increased level of glucose might induce Akt deactivation by a decrease of its phosphorylation state. This loss of function would lead to a decrease of GSK3 phosphorylation state, corresponding to an increase of its kinase activity. This has an impact on several genes and especially induces an up-regulation of the NP1 level, potentially participating in induction of cell apoptosis.
Paper: Modulation of Neuronal Pentraxin 1 Expression in Rat Pancreatic β-Cells Submitted to Chronic Glucotoxic Stress. Domitille Schvartz, et al. Mol Cell Proteomics. 2012 Aug;11(8):244-254. PMC3412959, F9
Pathway figure: NP1 level modulation by glucotoxicity in Beta-cells
